Ligand: Faslg
Organism: Mus musculus
Protein name: Tumor necrosis factor ligand superfamily member 6

Receptors in cell-cell communication lists:
1. Fas (Tumor necrosis factor receptor superfamily member 6): listed by OmniPath ligrecextra; stimulation; PMID 12753742, 9228058, 9126929, 14965271, 17145710, 25241761, 1375228, 15725726, 21803845, 12887920, 24025841, 15659383, 8521815, 7505205, 11239407, 1713127, 9039262
2. Tnfrsf1a (Tumor necrosis factor receptor superfamily member 1A): listed by OmniPath ligrecextra; stimulation